Causal activity model. Organism: Homo sapiens.

1. receptor ligand activity, enabled by TAC3 [direct assay: PMID 37391393]
   input: TACR3 [PMID 37391393]
   occurs in: extracellular region [PMID 17437961]
   part of: phospholipase C-activating tachykinin receptor signaling pathway [PMID 37391393]
   directly positively regulates (+) step 2 (TACR3 neuromedin K receptor activity) [direct assay: PMID 37391393]

2. neuromedin K receptor activity, enabled by TACR3 [direct assay: PMID 37391393]
   input: GNAQ [PMID 37391393]
   occurs in: plasma membrane [PMID 37968728]
   part of: phospholipase C-activating tachykinin receptor signaling pathway [PMID 37391393]
   directly positively regulates (+) step 3 (GNAQ G protein activity) [direct assay: PMID 37391393]

3. G protein activity, enabled by GNAQ [direct assay: PMID 37991948]
   occurs in: plasma membrane [PMID 19001095]
   part of: phospholipase C-activating tachykinin receptor signaling pathway [PMID 37391393]

Gene products: GNAQ, TAC3, TACR3

Model: Neuromedin K (Neurokinin B/NKB) binding to its receptor (TACR3/NK3R) triggers phospholipase C-activating G protein-coupled receptor signaling pathway (Human)